Synthesis, structural studies, and redox chemistry of bimetallic [Mn(CO)3] and [Re(CO)3] complexes
Synthesis, structural studies, and redox chemistry of bimetallic [Mn(CO)3] and [Re(CO)3] complexes. Wade C. Henke, et al. Dalton Trans. ;50(8):2746-2756. PMC7983307, SF1

Synthetic pathway for the generation of homo- and hetero-bimetallic complexes.
